Compound: Demissine
KEGG compound C10803

Properties
  Formula: C50H83NO20
  Exact mass: 1017.5508
  Mol weight: 1018.19

Classification
  Phytochemical compounds > Alkaloids > Alkaloids derived by amination reactions > Steroid alkaloids
  Glycosides > O-glycosides > Glycoalkaloid
  Glycosides > O-glycosides > Saponins > Steroid

Cross-references
  CAS: 6077-69-6
  PubChem: 12986
  ChEBI: 4399
  KNApSAcK: C00002248
  NIKKAJI: J407.668K
